Pathway figure: Apoptosis in NPCs
Paper: Exploring the critical role of PANoptosis in the pathogenesis of intervertebral disc degeneration: mechanisms and potential therapeutic targets. Kaisheng Zhou, et al. Front Cell Dev Biol. 2025;13(NA). PMC12222133, F3
Possible Homo sapiens genes, matched automatically to the figure's text: FADD, BID, MCL1, XIAP, APAF1, BAX

Caption: Mechanism of apoptosis in NPCs. The extrinsic pathway (namely, the death receptor pathway) and the intrinsic pathway (i.e., the mitochondrial pathway) trigger apoptosis. They jointly generate the apoptotic protein complex CASP, which functions as the essential executor of apoptosis and induces apoptosis
